Pathway figure: Insulin signaling pathway in adipose cells
Paper: Cross-Talk between PPARγ and Insulin Signaling and Modulation of Insulin Sensitivity. Anna Leonardini, et al. PPAR Res. 2009;2009:818945. PMC2826877, F2

Caption: Insulin signaling pathway in adipose cells. Binding of insulin to its tyrosine kinase receptor engages a cascade of intracellular phosphorylation events, including activation of phosphatidylinositol-3-kinase and ERK-1/2, that promote multiple biological responses, including glucose uptake, lipid metabolism, survival, differentiation, and modulation of gene transcription.
